Pathway figure: Amino Acid Trafficking and Skeletal Muscle Protein Synthesis: A Case of Supply and Demand
Paper: Amino Acid Trafficking and Skeletal Muscle Protein Synthesis: A Case of Supply and Demand. James P. White. Front Cell Dev Biol. 2021;9:656604. PMC8201612, F3
Candidate Homo sapiens genes, from OCR of the figure and alias matching: TSC2, TSC1, RHEB, DEPTOR, MTOR, ELF2, EIF4E, F2

Caption: Translation pathways with or without amino acid availability. Without amino acid availability (left image), the heterodimeric Rag protein is loaded with GTP on Rag C/D while Rag A/B has the GDP. This conformation localizes the TSC1/2 complex to the lysosome to prevent GDP-Rheb conversion to GTP and prevents the recruitment of mTORC1 to the lysosome. This renders both S6 and 4E-BP1 unphosphorylated, shutting off translation. In addition, the inactive mTORC1 with be further suppressed by inhibitors DEPTOR, REDD1 and PRAS. On the eIF2 pathway, the absence of amino acids maintains GCN2 and PERK activity, which phosphorylates eIF2, inhibiting guanine nucleotide exchange of eIF2 by eIF2B. With eIF2 bound to GDP, it will release from the ribosome and stop translation. Upon availability of amino acids (right image), RagA/B is now loaded with GTP as it maintains binding to ragulator. This initiates removal of TSC1/2 from the lysosome and Rag-induced recruitment of mTORC1 to the lysosome via raptor. Once at the lysosome, mTOR kinase activity is activated by GTP-bound Rheb and will phosphorylate p70S6K and 4E-BP1 to initiate translation. mTORC1 activation will also disassociate inhibitors DEPTOR and PRAS40. Once dissociated, DEPTROR is quickly degraded. In relation to eIF2, the availability of amino acids will inhibit GCN2 and PERK, reversing phosphorylation on eIF2 and allowing guanine nucleotide exchange of eIF2 back to GTP. This will bind the eIF2 complex to the 40S ribosomal subunit and initiate protein translation.
